Compound: Anisodamine
KEGG compound C10842
Also called: 6-Hydroxyhyoscyamine

Properties:
* Formula: C17H23NO4
* Exact mass: 305.1627
* Mol weight: 305.37

Classification:
* Phytochemical compounds > Alkaloids > Alkaloids derived from ornithine > Tropane alkaloids

Cross-references:
* CAS: 55869-99-3
* PubChem: 13025
* ChEBI: 2735
* KNApSAcK: C00002274
* J-GLOBAL: J33.369G
